Organism: Homo sapiens
Source: kinase.com, subfamily

Members (3):
1. ALPK1, ALPK2, ALPK3

Category: Alpha-Unclassified